TCB2, Tcb2p (Saccharomyces cerevisiae S288c)
============================================

Lipid-related gene in the LIPID MAPS Proteome Database (LMP007343). Gene ID 855637. UniProt P48231.

Synonyms: -
Alternate names: Tcb2p
Function: May play a role in membrane trafficking. {ECO:0000269 PubMed:15049706, ECO:0000269 PubMed:15141306}.
Similarity: Belongs to the tricalbin family. {ECO:0000305}.
Similarity: Contains 3 C2 domains. {ECO:0000255 PROSITE- ProRule:PRU00041}.
Subcellular Location: Cell membrane {ECO:0000250}; Multi-pass membrane protein {ECO:0000250}. Note=Traffics from the cell surface to intracellular vesicles near the vacuole. {ECO:0000269 PubMed:14562095, ECO:0000269 PubMed:15141306}.
Subunit: Interacts with TCB1 and TCB3 via its C-terminal domain. {ECO:0000269 PubMed:15141306}.
GO function: lipid binding (IDA)
GO process: endoplasmic reticulum membrane organization (IGI); regulation of phosphatidylinositol dephosphorylation (IGI)
GO component: cellular bud (IDA); cortical endoplasmic reticulum (IDA); integral component of membrane (IEA); plasma membrane (IEA)
Domains: C2 domain; Tricalbin